MNXR204842: reaction in the MetaNetX namespace

Reaction: GDP + Ley glycolipid = GDP-L-fucose + Type IIH glycolipid
Not balanced or not checked.
Compounds:
- GDP (MNXM1103285; chebi:58189), C10H12N5O11P2, charge -3, SMILES NC1=NC2=C(N=CN2[C@@H]2O[C@H](COP(=O)([O-])OP(=O)([O-])[O-])[C@@H](O)[C@H]2O)C(=O)N1
- Ley glycolipid (MNXM1563966; vmhM:fucfuc12gal14acglcgalgluside_hs), C57H99N2O31*, charge 0, SMILES [*]C(=O)N[C@@H](CO[C@@H]1O[C@H](CO)[C@@H](O[C@@H]2O[C@H](CO)[C@H](O)[C@H](O[C@@H]3O[C@H](CO)[C@@H](O[C@@H]4O[C@H](CO)[C@H](O)[C@H](O)[C@H]4O[C@@H]4O[C@@H](C)[C@@H](O)[C@@H](O)[C@@H]4O)[C@H](O[C@@H]4O[C@@H](C)[C@@H](O)[C@@H](O)[C@@H]4O)[C@H]3NC(C)=O)[C@H]2O)[C@H](O)[C@H]1O)[C@H](O)/C=C/CCCCCCCCCCCCC
- GDP-L-fucose (MNXM1364175; chebi:17009), C16H25N5O15P2, charge 0, SMILES C[C@@H]1OC(OP(=O)(O)OP(=O)(O)OC[C@H]2O[C@@H](N3C=NC4=C3N=C(N)NC4=O)[C@H](O)[C@@H]2O)[C@@H](O)[C@H](O)[C@@H]1O
- Type IIH glycolipid (MNXM1563965; vmhM:fuc12gal14acglcgalgluside_hs), C51H89N2O27*, charge 0, SMILES [*]C(=O)N[C@@H](CO[C@@H]1O[C@H](CO)[C@@H](O[C@@H]2O[C@H](CO)[C@H](O)[C@H](O[C@@H]3O[C@H](CO)[C@@H](O[C@@H]4O[C@H](CO)[C@H](O)[C@H](O)[C@H]4O[C@@H]4O[C@@H](C)[C@@H](O)[C@@H](O)[C@@H]4O)[C@H](O)[C@H]3NC(C)=O)[C@H]2O)[C@H](O)[C@H]1O)[C@H](O)/C=C/CCCCCCCCCCCCC

The same reaction in each source database:
- VMH FUT93g: Type IIH glycolipid + GDP-L-fucose(2-) => h + GDP + Ley glycolipid
